Possible Homo sapiens genes, matched automatically to the figure's text: COL6A1, COL6A2, COL6A3, COL6A5, COL6A6, COL7A1, COL8A1, COL8A2, COL9A1, COL9A2, COL9A3, COL10A1, COL11A1, COL11A2, COL12A1, COL13A1, COL14A1, COL15A1, COL16A1, COL17A1, COL18A1, COL19A1, COL20A1, COL21A1, COL22A1, COL23A1, COL24A1, COL25A1, COL26A1, COL27A1, COL28A1, COL1A1, COL1A2, COL4A1, COL4A2, COL4A3, COL4A4, COL4A5, COL4A6, COL5A1, COL5A2, COL5A3, CFTR, POLE4, POLD4, H3P5, TNF, IL18, MMP1, MMP2, MMP3, MMP7, MMP8, MMP9, MMP10, MMP11, MMP12, MMP13, MMP14, MMP15, MMP16, MMP17, MMP19, MMP20, MMP21, MMP23B, MMP24, MMP25, MMP26, MMP27, MMP28

Caption: The molecular mechanisms by which MS affects tendon disease. For example, in the case of the rotator cuff tendon. (A) The high sugar microenvironment inhibits the proliferation and differentiation of TDSCs through the let-7b-5p/CFTR pathway, thereby contributing to the occurrence and development of poor tendon-bone healing in DM. (B) Tendon tissue exhibits a natural triple helical structure, and accumulated AGEs can crosslink with surrounding collagen, thereby affecting the biomechanical properties. (C) Pro-inflammatory cytokines such as TNF-α and IL-1 b induce the expression of pro-inflammatory cytokines, inflammatory mediators (COX-2, PGE2), degrading enzymes (MMPs), expression of angiogenesis (VEGF), inhibition of type I collagen expression, which may affect the biomechanics and mechanical properties of tendons and thus influence tendon repair.
Paper: Metabolic Syndrome and Tendon Disease: A Comprehensive Review. Canhao Lai, et al. Diabetes Metab Syndr Obes. 2024;17:1597-1609. PMC11015851, F2
Pathway figure: Metabolic Syndrome and Tendon Disease: A Comprehensive Review
